MNXR130045: glucuronate reductase

Reaction: PR01 (MNXM163875) + NADP(+) (MNXM5) = H(+) (MNXM1) + 4-Chlorobenzaldehyde (MNXM6874) + NADPH (MNXM738702)
Mass and charge balanced.
Compounds:
- PR01 (MNXM163875; envipathM:d817c31c-d879-44c8-913d-2963d42f8203/compound/6acd477f-e2ac-493d-a660-2ee33e796fbe), C7H7ClO, charge 0, SMILES OCC1=CC=C(Cl)C=C1
- NADP(+) (MNXM5; chebi:58349), C21H25N7O17P3, charge -3, SMILES NC(=O)C1=CC=C[N+]([C@@H]2O[C@H](COP(=O)([O-])OP(=O)([O-])OC[C@H]3O[C@@H](N4C=NC5=C4N=CN=C5N)[C@H](OP(=O)([O-])[O-])[C@@H]3O)[C@@H](O)[C@H]2O)=C1
- H(+) (MNXM1; mnx:PROTON), H, charge 1, SMILES [H+]
- 4-Chlorobenzaldehyde (MNXM6874; keggC:C06648), C7H5ClO, charge 0, SMILES O=CC1=CC=C(Cl)C=C1
- NADPH (MNXM738702; chebi:57783), C21H26N7O17P3, charge -4, SMILES NC(=O)C1=CN([C@@H]2O[C@H](COP(=O)([O-])OP(=O)([O-])OC[C@H]3O[C@@H](N4C=NC5=C4N=CN=C5N)[C@H](OP(=O)([O-])[O-])[C@@H]3O)[C@@H](O)[C@H]2O)C=CC1
EC numbers: 1.1.1.19 (glucuronate reductase); 1.1.1.2 (alcohol dehydrogenase (NADP(+))); 1.1.1.21 (aldose reductase); 1.1.1.213 (3alpha-hydroxysteroid dehydrogenase (Re-specific)); 1.1.1.51 (3(or 17)beta-hydroxysteroid dehydrogenase); 1.1.1.62 (17beta-estradiol 17-dehydrogenase)

The same reaction in each source database:
- SABIO-RK 10790: H+ + NADPH + 4-Chlorobenzaldehyde = NADP+ + p-Chlorobenzyl alcohol
